MNXR102818: Phosphatidylinositol-5-phosphate 4-kinase

Reaction: Phosphatidylinositol 4,5-bisphosphate (Homo sapiens) + H(+) + ADP = ATP + 1-Phosphatidyl-1D-myo-inositol 5-phosphate (Homo sapiens)
Mass and charge balanced.
Compounds:
- Phosphatidylinositol 4,5-bisphosphate (Homo sapiens) (MNXM1106035; biggM:pail45p_hs), C11H14O19P3*2, charge -5, SMILES [*]C(=O)OC[C@H](COP(=O)([O-])O[C@@H]1[C@H](O)[C@H](O)[C@@H](OP(=O)([O-])[O-])[C@H](OP(=O)([O-])[O-])[C@H]1O)OC([*])=O
- H(+) (MNXM1; mnx:PROTON), H, charge 1, SMILES [H+]
- ADP (MNXM40333; chebi:456216), C10H12N5O10P2, charge -3, SMILES NC1=NC=NC2=C1N=CN2[C@@H]1O[C@H](COP(=O)([O-])OP(=O)([O-])[O-])[C@@H](O)[C@H]1O
- ATP (MNXM3; chebi:30616), C10H12N5O13P3, charge -4, SMILES NC1=NC=NC2=C1N=CN2[C@@H]1O[C@H](COP(=O)([O-])OP(=O)([O-])OP(=O)([O-])[O-])[C@@H](O)[C@H]1O
- 1-Phosphatidyl-1D-myo-inositol 5-phosphate (Homo sapiens) (MNXM4242; biggM:pail5p_hs), C11H15O16P2*2, charge -3, SMILES [*]C(=O)OC[C@H](COP(=O)([O-])O[C@H]1[C@H](O)[C@@H](OP(=O)([O-])[O-])[C@H](O)[C@@H](O)[C@H]1O)OC([*])=O

The same reaction in each source database:
- BiGG PI5P4K (Phosphatidylinositol-5-phosphate 4-kinase): ADP C10H12N5O10P2 + H+ + Phosphatidylinositol 4,5-bisphosphate (Homo sapiens) = ATP C10H12N5O13P3 + 1-Phosphatidyl-1D-myo-inositol 5-phosphate (Homo sapiens)
- BiGG PI5P4Kn (Phosphatidylinositol-5-phosphate 4-kinase, nuclear): ADP C10H12N5O10P2 + H+ + Phosphatidylinositol 4,5-bisphosphate (Homo sapiens) = ATP C10H12N5O13P3 + 1-Phosphatidyl-1D-myo-inositol 5-phosphate (Homo sapiens)
